A glycan

Properties
- Mass: 365.3 (Ser)
- Composition: (Gal)1 (GalNAc)1 (Ser)1

This glycan is (Gal)1 (GalNAc)1 (Ser)1.
KEGG glycan G12692

Cross-references
- GlyTouCan: G00031MO
- JCGGDB: JCGG-STR025711

References
- Kinzy W and Schmidt RR. Application of the trichloroacetimidate method to the synthesis of glycopeptides of the mucin type containing a beta-D-Galp-(1----3)-D-GalpNAc unit. Carbohydr Res 164:265-76 (1987) PMID:3621238
